L-lysine biosynthesis via DAP pathway in Pseudomonas amygdali pv. tabaci (Pseudomonas syringae pv. tabaci)

Class: Amino-acid biosynthesis

Sub-pathway: (S)-tetrahydrodipicolinate from L-aspartate
Step 4 of 4: 4-hydroxy-tetrahydrodipicolinate reductase, gene dapB, UniProt Q52419, EC 1.17.1.8
  (S)-2,3,4,5-tetrahydrodipicolinate + NAD(+) + H2O = (2S,4S)-4-hydroxy-2,3,4,5-tetrahydrodipicolinate + NADH + H(+) [RHEA:35323]
  (S)-2,3,4,5-tetrahydrodipicolinate + NADP(+) + H2O = (2S,4S)-4-hydroxy-2,3,4,5-tetrahydrodipicolinate + NADPH + H(+) [RHEA:35331]
  Location: Cytoplasm
  Evidence for the pathway: by sequence model
